ZBTB16: innate immunity interactions
Curated in InnateDB. Organism: Homo sapiens.

- MAP3K7IP2 physically associates with ZBTB16 (physical association). coimmunoprecipitation, epithelial cell, embryonic kidney cell line, PMID 21988832
- VDR physically associates with ZBTB16 (physical association). anti tag coimmunoprecipitation, epithelial cell, embryonic kidney cell line, PMID 12460926
- VDR physically associates with ZBTB16 (physical association). pull down, PMID 12460926